Text mining of the figure suggests these Homo sapiens genes: VWF, SYK, SRC, LYN, PI3, RAC1, PLCG2

Caption: Platelet signaling induced by GPIb-IX-V and required for αIIbβ3 activation. GPIb-IX-V-induced platelet activation is the result of the activation of several molecules. Whereas the involvement of Src family, Rac1, PI3kinase/Akt and the activation of PLCγ1 which leads to Ca2+ release is well established, the signaling pathway involving NO and the activation of PKG is still controversial. The subsequent activation of the small G protein Rap1 which allows the recruitment of talin to β3, is essential for αIIbβ3 activation
Paper: Of von Willebrand factor and platelets. Marijke Bryckaert, et al. Cell Mol Life Sci. 2015;72:307-326. PMC4284388, F3
Pathway figure: Platelet signaling induced by GPIb-IX-V and required for AIIbB3 activation
